Text mining of the figure suggests these Homo sapiens genes: TRPC1, ZIC3, SOX2
Text mining of the figure suggests these Mus musculus genes: Trpc1, Zic3, Sox2

Caption: Hypothetical model to depict the role of Trpc1 channels in linking the inhibition of BMP pathway by noggin, and the activation of Cav1.2 channels in ectodermal cells. During gastrulation, the cells of the embryonic ectoderm have the choice between two fates; they can give rise to either epidermal or neural progenitors. In the plasma membrane, the molecular components involved in this choice are BMP receptors type I (BmprI) and type II (BmprII), Trpc1 and voltage-dependent Ca2+ channels (Cav1.2). The membrane potential in the ectoderm is ~−60 mV; i.e., the interior is negatively charged. (A) Induction of the epidermis occurs through a signalling cascade, which involves the binding of Bmp4 to its receptor, and then the transphosphorylation of BmprII by BmprI. This is followed by the activation of Smads, which translocate into the nucleus to form active transcriptional complexes to control the expression of epidermal genes. In this scenario, there is no interaction between Trpc1 and BmprII, and Cav1.2 remains inactive. (B) During neural induction, noggin binds to BMP4, and thus prevents the activation of the BMP pathway. As a consequence, it induces a physical interaction between BmprII and Trpc1 channels. This interaction leads to the activation of Trpc1, which either alone or associated with other Trp channels (e.g., Trpv4), triggers an influx of cations (Ca2+ and Na+). This influx of cations depolarizes the membrane (i.e., there is more positive charge inside) up to a threshold sufficient to open the voltage-gated Ca2+ channel, Cav1.2. As we have previously shown,, the resulting influx of Ca2+ is then sufficient to activate the expression of downstream neural specific genes, such as prmt1b, zic3 and sox2.
Paper: Trpc1 as the Missing Link Between the Bmp and Ca2+ Signalling Pathways During Neural Specification in Amphibians. Isabelle Néant, et al. Sci Rep. 2019;9:16049. PMC6831629, F8
Pathway figure: Hypothetical model to depict the role of Trpc1 channels in linking the inhibition of BMP pathway by noggin, and the activation of Cav1.2 channels in ectodermal cells
